Pathway figure: Eumelanin from the Black Soldier Fly as Sustainable Biomaterial: Characterisation and Functional Benefits in Tissue-Engineered Composite Scaffolds
Paper: Eumelanin from the Black Soldier Fly as Sustainable Biomaterial: Characterisation and Functional Benefits in Tissue-Engineered Composite Scaffolds. Ugo D’Amora, et al. Biomedicines. 2022 Nov;10(11):2945. PMC9687302, F1

Caption: Biosynthetic pathway of eumelanins.
